en1b (ZFIN:ZDB-GENE-980526-6)
Organism: Danio rerio
Type: Gene Ontology causal activity model

Annotated activities:
- en1b acts causally upstream of or within axonogenesis involved in innervation [genetic interaction: PMID 28807781]
- en1b acts causally upstream of or within neuron fate commitment [expression pattern: PMID 15215305]